Regulation of neutrophil differentiation enabled by csf3r Drer
Organism: Danio rerio
Type: Gene Ontology causal activity model

Activities:
1. activity of csf3r [PMID 36703974]
   is causally upstream of or within regulation of neutrophil differentiation [PMID 36703974]

2. activity of csf3r [PMID 36703974]
   is causally upstream of or within neutrophil homeostasis [PMID 36703974]
Other statements:
- csf3r
- molecular_function
- neutrophil homeostasis
- regulation of neutrophil differentiation

Gene products: csf3r